Curated chemical-gene interactions, Comparative Toxicogenomics Database (part 1 of 2)
Organism: Danio rerio

The compound results in decreased expression of mRNA:
- apex1, baxa, casp9, creb1a, mlh1, ogg1 (PMID 39826661)

The compound results in increased expression of mRNA:
- bcl2a, brca2, msh2, msh6, polb, tp53 (PMID 39826661)

Interactions in context:
- the compound promotes the reaction [Arsenic results in decreased expression of APEX1 mRNA] (PMID 39826661)
- [Arsenic co-treated with the compound] results in decreased expression of BAX mRNA (PMID 39826661)
- Arsenic inhibits the reaction [the compound results in increased expression of BCL2A mRNA] (PMID 39826661)
- the compound inhibits the reaction [Arsenic results in increased expression of BCL2A mRNA] (PMID 39826661)
- Arsenic inhibits the reaction [the compound results in increased expression of BRCA2 mRNA] (PMID 39826661)
- the compound inhibits the reaction [Arsenic results in increased expression of BRCA2 mRNA] (PMID 39826661)
- [Arsenic Trioxide results in increased abundance of Arsenic] affects the reaction [[potassium chromate(VI) results in increased abundance of the compound] which affects the activity of CAT protein] (PMID 38402821)
- [potassium chromate(VI) results in increased abundance of the compound] affects the reaction [[Arsenic Trioxide results in increased abundance of Arsenic] which affects the activity of CAT protein] (PMID 38402821)
- [potassium chromate(VI) results in increased abundance of the compound] which affects the activity of CAT protein (PMID 38402821)
- Arsenic promotes the reaction [the compound results in decreased expression of CREB1A mRNA] (PMID 39826661)
- the compound promotes the reaction [Arsenic results in decreased expression of CREB1A mRNA] (PMID 39826661)
- [Arsenic Trioxide results in increased abundance of Arsenic] affects the reaction [[potassium chromate(VI) results in increased abundance of the compound] which results in decreased expression of CYP1A mRNA] (PMID 38402821)
- [potassium chromate(VI) results in increased abundance of the compound] affects the reaction [[Arsenic Trioxide results in increased abundance of Arsenic] which results in decreased expression of CYP1A mRNA] (PMID 38402821)
- [potassium chromate(VI) results in increased abundance of the compound] which results in decreased expression of CYP1A mRNA (PMID 38402821)
- [chromic chloride results in increased abundance of the compound] which results in increased expression of CYP27A1 mRNA (PMID 36727205)
- [Potassium Dichromate results in increased abundance of the compound] which results in increased expression of CYP27A1 mRNA (PMID 36727205)
- [chromic chloride results in increased abundance of the compound] which results in increased expression of CYP7A1 mRNA (PMID 36727205)
- [Potassium Dichromate results in increased abundance of the compound] which results in increased expression of CYP7A1 mRNA (PMID 36727205)
- [Arsenic Trioxide results in increased abundance of Arsenic] affects the reaction [[potassium chromate(VI) results in increased abundance of the compound] which affects the expression of HMOX1A mRNA] (PMID 38402821)
- [potassium chromate(VI) results in increased abundance of the compound] affects the reaction [[Arsenic Trioxide results in increased abundance of Arsenic] which results in increased expression of HMOX1A mRNA] (PMID 38402821)
- [potassium chromate(VI) results in increased abundance of the compound] which affects the expression of HMOX1A mRNA (PMID 38402821)
- [Arsenic Trioxide results in increased abundance of Arsenic] affects the reaction [[potassium chromate(VI) results in increased abundance of the compound] which results in decreased expression of KEAP1A mRNA] (PMID 38402821)
- [potassium chromate(VI) results in increased abundance of the compound] affects the reaction [[Arsenic Trioxide results in increased abundance of Arsenic] which results in decreased expression of KEAP1A mRNA] (PMID 38402821)
- [potassium chromate(VI) results in increased abundance of the compound] which results in decreased expression of KEAP1A mRNA (PMID 38402821)
- Arsenic promotes the reaction [the compound results in decreased expression of MLH1 mRNA] (PMID 39826661)
- the compound promotes the reaction [Arsenic results in decreased expression of MLH1 mRNA] (PMID 39826661)
- Arsenic inhibits the reaction [the compound results in increased expression of MSH2 mRNA] (PMID 39826661)
- Arsenic inhibits the reaction [the compound results in increased expression of MSH6 mRNA] (PMID 39826661)
- the compound inhibits the reaction [Arsenic results in increased expression of MSH6 mRNA] (PMID 39826661)
- [Arsenic Trioxide results in increased abundance of Arsenic] promotes the reaction [[potassium chromate(VI) results in increased abundance of the compound] which results in increased expression of NFE2L2A mRNA] (PMID 38402821)
- [potassium chromate(VI) results in increased abundance of the compound] promotes the reaction [[Arsenic Trioxide results in increased abundance of Arsenic] which results in increased expression of NFE2L2A mRNA] (PMID 38402821)
- [potassium chromate(VI) results in increased abundance of the compound] which results in increased expression of NFE2L2A mRNA (PMID 38402821)
- [Arsenic Trioxide results in increased abundance of Arsenic] affects the reaction [[potassium chromate(VI) results in increased abundance of the compound] which results in increased expression of NQO1 mRNA] (PMID 38402821)
- [potassium chromate(VI) results in increased abundance of the compound] affects the reaction [[Arsenic Trioxide results in increased abundance of Arsenic] which results in increased expression of NQO1 mRNA] (PMID 38402821)
- [[potassium chromate(VI) results in increased abundance of the compound] co-treated with [Arsenic Trioxide results in increased abundance of Arsenic]] results in increased expression of NQO1 protein (PMID 38402821)
- [potassium chromate(VI) results in increased abundance of the compound] which results in increased expression of NQO1 mRNA (PMID 38402821)
- [potassium chromate(VI) results in increased abundance of the compound] which results in increased expression of NQO1 protein (PMID 38402821)
- Arsenic promotes the reaction [the compound results in decreased expression of OGG1 mRNA] (PMID 39826661)
- the compound promotes the reaction [Arsenic results in decreased expression of OGG1 mRNA] (PMID 39826661)
- Arsenic inhibits the reaction [the compound results in increased expression of POLB mRNA] (PMID 39826661)
- [Arsenic Trioxide results in increased abundance of Arsenic] affects the reaction [[potassium chromate(VI) results in increased abundance of the compound] which results in increased expression of SOD2 mRNA] (PMID 38402821)
- [potassium chromate(VI) results in increased abundance of the compound] affects the reaction [[Arsenic Trioxide results in increased abundance of Arsenic] which results in increased expression of SOD2 mRNA] (PMID 38402821)
- [potassium chromate(VI) results in increased abundance of the compound] which results in increased expression of SOD2 mRNA (PMID 38402821)
- Arsenic inhibits the reaction [the compound results in increased expression of TP53 mRNA] (PMID 39826661)

Effects on cell and tissue processes:
- [[potassium chromate(VI) results in increased abundance of the compound] co-treated with [Arsenic Trioxide results in increased abundance of Arsenic]] results in increased apoptotic chromosome condensation, in Liver (PMID 38402821)
- [potassium chromate(VI) results in increased abundance of the compound] which results in increased apoptotic chromosome condensation, in Liver (PMID 38402821)
- [chromic chloride results in increased abundance of the compound] which affects bile acid metabolic process, in Embryo, Nonmammalian (PMID 36727205)
- [[chromic chloride results in increased abundance of the compound] which affects bile acid metabolic process] which results in decreased abundance of 7-ketolithocholic acid, in Embryo, Nonmammalian (PMID 36727205)
- [[chromic chloride results in increased abundance of the compound] which affects bile acid metabolic process] which results in decreased abundance of cholestenoic acid, in Embryo, Nonmammalian (PMID 36727205)
- [[chromic chloride results in increased abundance of the compound] which affects bile acid metabolic process] which results in decreased abundance of Cholic Acid, in Embryo, Nonmammalian (PMID 36727205)
- [[chromic chloride results in increased abundance of the compound] which affects bile acid metabolic process] which results in decreased abundance of isoursodeoxycholic acid, in Embryo, Nonmammalian (PMID 36727205)
- [[chromic chloride results in increased abundance of the compound] which affects bile acid metabolic process] which results in increased abundance of 3,7,12-trihydroxycholestan-26-al, in Embryo, Nonmammalian (PMID 36727205)
- [[chromic chloride results in increased abundance of the compound] which affects bile acid metabolic process] which results in increased abundance of 3,7-dihydroxy-5-cholestenoic acid, in Embryo, Nonmammalian (PMID 36727205)
- [[chromic chloride results in increased abundance of the compound] which affects bile acid metabolic process] which results in increased abundance of 7 alpha,26-dihydroxy-4-cholesten-3-one, in Embryo, Nonmammalian (PMID 36727205)
- [[chromic chloride results in increased abundance of the compound] which affects bile acid metabolic process] which results in increased abundance of 7 alpha-hydroxy-3-oxo-4-cholestenoic acid, in Embryo, Nonmammalian (PMID 36727205)
- [[chromic chloride results in increased abundance of the compound] which affects bile acid metabolic process] which results in increased abundance of 7 alpha-hydroxy-4-cholesten-3-one, in Embryo, Nonmammalian (PMID 36727205)
- [[chromic chloride results in increased abundance of the compound] which affects bile acid metabolic process] which results in increased abundance of Taurine, in Embryo, Nonmammalian (PMID 36727205)
- [[chromic chloride results in increased abundance of the compound] which affects bile acid metabolic process] which results in increased abundance of Taurocholic Acid, in Embryo, Nonmammalian (PMID 36727205)
- [[chromic chloride results in increased abundance of the compound] which affects bile acid metabolic process] which results in increased abundance of Taurodeoxycholic Acid, in Embryo, Nonmammalian (PMID 36727205)
- [Potassium Dichromate results in increased abundance of the compound] which affects bile acid metabolic process, in Embryo, Nonmammalian (PMID 36727205)
- [[Potassium Dichromate results in increased abundance of the compound] which affects bile acid metabolic process] which results in decreased abundance of 7-ketolithocholic acid, in Embryo, Nonmammalian (PMID 36727205)
- [[Potassium Dichromate results in increased abundance of the compound] which affects bile acid metabolic process] which results in decreased abundance of isoursodeoxycholic acid, in Embryo, Nonmammalian (PMID 36727205)
- [[Potassium Dichromate results in increased abundance of the compound] which affects bile acid metabolic process] which results in increased abundance of 3,7,12-trihydroxycholestan-26-al, in Embryo, Nonmammalian (PMID 36727205)
- [[Potassium Dichromate results in increased abundance of the compound] which affects bile acid metabolic process] which results in increased abundance of 3,7-dihydroxy-5-cholestenoic acid, in Embryo, Nonmammalian (PMID 36727205)
- [[Potassium Dichromate results in increased abundance of the compound] which affects bile acid metabolic process] which results in increased abundance of 7 alpha,26-dihydroxy-4-cholesten-3-one, in Embryo, Nonmammalian (PMID 36727205)
- [[Potassium Dichromate results in increased abundance of the compound] which affects bile acid metabolic process] which results in increased abundance of 7 alpha-hydroxy-3-oxo-4-cholestenoic acid, in Embryo, Nonmammalian (PMID 36727205)
- [[Potassium Dichromate results in increased abundance of the compound] which affects bile acid metabolic process] which results in increased abundance of 7 alpha-hydroxy-4-cholesten-3-one, in Embryo, Nonmammalian (PMID 36727205)
- [[Potassium Dichromate results in increased abundance of the compound] which affects bile acid metabolic process] which results in increased abundance of cholestenoic acid, in Embryo, Nonmammalian (PMID 36727205)
- [[Potassium Dichromate results in increased abundance of the compound] which affects bile acid metabolic process] which results in increased abundance of Taurine, in Embryo, Nonmammalian (PMID 36727205)
- [[Potassium Dichromate results in increased abundance of the compound] which affects bile acid metabolic process] which results in increased abundance of Taurocholic Acid, in Embryo, Nonmammalian (PMID 36727205)
- [[Potassium Dichromate results in increased abundance of the compound] which affects bile acid metabolic process] which results in increased abundance of Taurodeoxycholic Acid, in Embryo, Nonmammalian (PMID 36727205)
- [Arsenic Trioxide results in increased abundance of Arsenic] affects the reaction [[[potassium chromate(VI) results in increased abundance of the compound] which affects catalase activity] which affects the activity of CAT protein], in Liver (PMID 38402821)
- [potassium chromate(VI) results in increased abundance of the compound] affects the reaction [[[Arsenic Trioxide results in increased abundance of Arsenic] which affects catalase activity] which affects the activity of CAT protein], in Liver (PMID 38402821)
- [potassium chromate(VI) results in increased abundance of the compound] which affects catalase activity, in Liver (PMID 38402821)
- [[potassium chromate(VI) results in increased abundance of the compound] which affects catalase activity] which affects the activity of CAT protein, in Liver (PMID 38402821)
- [chromic chloride results in increased abundance of the compound] which affects cholesterol metabolic process, in Embryo, Nonmammalian (PMID 36727205)
- [[chromic chloride results in increased abundance of the compound] which affects cholesterol metabolic process] which results in decreased abundance of Cholesterol, in Embryo, Nonmammalian (PMID 36727205)
- [Potassium Dichromate results in increased abundance of the compound] which affects cholesterol metabolic process, in Embryo, Nonmammalian (PMID 36727205)
- [[Potassium Dichromate results in increased abundance of the compound] which affects cholesterol metabolic process] which results in decreased abundance of Cholesterol, in Embryo, Nonmammalian (PMID 36727205)
- [potassium chromate(VI) results in increased abundance of the compound] affects the reaction [[[Arsenic Trioxide results in increased abundance of Arsenic] which affects glutathione metabolic process] which results in increased abundance of Glutathione], in Liver (PMID 38402821)
- [potassium chromate(VI) results in increased abundance of the compound] which affects glutathione metabolic process, in Liver (PMID 38402821)
- [[potassium chromate(VI) results in increased abundance of the compound] which affects glutathione metabolic process] which affects the abundance of Glutathione, in Liver (PMID 38402821)
- [[potassium chromate(VI) results in increased abundance of the compound] co-treated with [Arsenic Trioxide results in increased abundance of Arsenic]] results in increased leukocyte migration involved in inflammatory response, in Liver (PMID 38402821)
- [chromic chloride results in increased abundance of the compound] which affects lipid metabolic process, in Embryo, Nonmammalian (PMID 36727205)
- [[chromic chloride results in increased abundance of the compound] which affects lipid metabolic process] which results in decreased abundance of 15-deoxy-delta(12,14)-prostaglandin J2, in Embryo, Nonmammalian (PMID 36727205)
- [[chromic chloride results in increased abundance of the compound] which affects lipid metabolic process] which results in decreased abundance of 20-carboxyleukotriene B4, in Embryo, Nonmammalian (PMID 36727205)
- [[chromic chloride results in increased abundance of the compound] which affects lipid metabolic process] which results in decreased abundance of 5,12,20-trihydroxy-6,8,10,14-eicosatetraenoic acid, in Embryo, Nonmammalian (PMID 36727205)
- [[chromic chloride results in increased abundance of the compound] which affects lipid metabolic process] which results in decreased abundance of alpha-glycerophosphoric acid, in Embryo, Nonmammalian (PMID 36727205)

Compound: Chromium (MeSH D002857)
